Caption: PRF-granzyme B pathway adapted from Ref (). T-cell immune response through the release of PRF and granzyme B, which attack target cells, inducing apoptosis. PRF, perforin.
Paper: Perforin: An intriguing protein in allograft rejection immunology (Review). Ana-Maria Pașatu-Cornea, et al. Exp Ther Med. 2022 Aug;24(2):519. PMC9257895, F2
Pathway figure: Perforin: An intriguing protein in allograft rejection immunology (Review)
